Ebf4 (MGI:MGI:2385972)
GO-CAM causal activity model. Organism: Mus musculus.

Annotated activities:
- Ebf4 has DNA binding [direct assay: PMID 12139918]
- Ebf4 acts causally upstream of or within regulation of DNA-templated transcription [direct assay: PMID 12139918]
- Ebf4 has transcription factor binding; input Ebf3 [physical interaction: PMID 12139918]
- Ebf4 has transcription factor binding; input Ebf2 [physical interaction: PMID 12139918]
- Ebf4 has transcription factor binding; input Ebf1 [physical interaction: PMID 12139918]